# BMP2-BRIA complex

Organism: Homo sapiens
Source: CORUM
Purification: molecular sieving
Reference: PMID 10881198

Subunits (3):
- BMP4 (bone morphogenetic protein 4): Bone morphogenetic protein 4; 1 copies
- BMP2 (bone morphogenetic protein 2): Bone morphogenetic protein 2; 1 copies
- BMPR1A (bone morphogenetic protein receptor type 1A): Bone morphogenetic protein receptor type-1A; 2 copies

Functions: ossification; transforming growth factor beta receptor signaling pathway; osteoclast differentiation; BMP signaling pathway; cartilage development
